Cyp7a1 (MGI:MGI:106091)
Organism: Mus musculus
Type: Gene Ontology causal activity model

Annotated activities:
- Cyp7a1 has cholesterol 7-alpha-monooxygenase activity [PMID 15845870]
- Cyp7a1 acts causally upstream of or within cholesterol catabolic process [PMID 11279518]